One subsystem of OptFlux repository model iAL1006, a genome-scale metabolic model of an organism that the file does not name: 16 reactions and 27 genes.

1. 1,2-diacyl-sn-glycerol 3-phosphate phosphohydrolase, EC 3.1.3.4
   H2O_H2O + phosphatidate_C5H7O8PR2 → phosphate_H3O4P + diglycerides_C5H6O5R2  (cytosol)
   Genes: Pc20g15370

2. UDPgalactose:1,2-diacylglycerol 3-beta-D-galactosyltransferase, EC 2.4.1.46
   D-galactosyldiacylglycerol_C11H16O10R2 + UDP_C9H14N2O12P2 ⇌ UDP-D-galactose_C15H24N2O17P2 + diglycerides_C5H6O5R2  (cytosol)

3. 1-acylglycerol-3-phosphate acyltransferase, EC 2.3.1.20
   acyl-[acp]_COSR2 + diglycerides_C5H6O5R2 → acyl-carrier protein_HSR + triglycerides_C6H5O6R3  (cytosol)
   Genes: Pc20g09020 or Pc13g04040

4. triacylglycerol acylhydrolase, EC 3.1.1.3
   H2O_H2O + triglycerides_C6H5O6R3 → free fatty acids + diglycerides_C5H6O5R2  (cytosol)
   Genes: ((((((Pc21g17340 or Pc16g00680) or Pc21g06680) or Pc21g14620) or Pc22g13790) or Pc22g21620) or Pc20g14830) or Pc22g24120

5. 1,2-diacyl-sn-glycerol acylhydrolase, EC 3.1.1.3
   H2O_H2O + diglycerides_C5H6O5R2 → monoglycerides_C4H7O4R + free fatty acids  (cytosol)
   Genes: ((((((Pc21g17340 or Pc16g00680) or Pc21g06680) or Pc21g14620) or Pc22g13790) or Pc22g21620) or Pc20g14830) or Pc22g24120

6. 1-acylglycerol acylhydrolase, EC 3.1.1.23
   H2O_H2O + monoglycerides_C4H7O4R → free fatty acids + glycerol_C3H8O3  (cytosol)

7. alcohol oxidase, EC 1.1.3.13
   O2_O2 + glycerol_C3H8O3 → H2O2_H2O2 + glycerone_C3H6O3  (cytosol)
   Genes: Pc12g09950

8. glycerol dehydrogenase (NADP), EC 1.1.1.72
   NADPH_C21H30N7O17P3 + glycerone_C3H6O3 → NADP(+)_C21H28N7O17P3 + glycerol_C3H8O3  (cytosol)
   Genes: Pc22g04850 or Pc22g20340

9. alcohol oxidase, EC 1.1.3.13
   O2_O2 + glycerol_C3H8O3 → H2O2_H2O2 + D-glyceraldehyde_C3H6O3  (cytosol)
   Genes: Pc12g09950

10. NAD-dependent alcohol dehydrogenase, EC 1.1.1.1
   NADH_C21H29N7O14P2 + D-glyceraldehyde_C3H6O3 → NAD(+)_C21H27N7O14P2 + glycerol_C3H8O3  (cytosol)
   Genes: ((Pc21g09020 or Pc12g07100) or Pc21g22820) or Pc12g13440

11. glycerol:NAD+ 2-oxidoreductase, EC 1.1.1.6
   NAD(+)_C21H27N7O14P2 + glycerol_C3H8O3 → NADH_C21H29N7O14P2 + glycerone_C3H6O3  (cytosol)
   Genes: Pc16g05650 or Pc12g04240

12. ATP:glycerol 3-phosphotransferase, EC 2.7.1.30
   ATP_C10H16N5O13P3 + glycerol_C3H8O3 → glycerol monophosphate_C3H9O6P + ADP_C10H15N5O10P2  (cytosol)
   Genes: Pc22g06070 or Pc22g13330

13. sn-glycerol-3-phosphate phosphohydrolase, EC 3.1.3.21
   H2O_H2O + glycerol monophosphate_C3H9O6P → phosphate_H3O4P + glycerol_C3H8O3  (cytosol)
   Genes: Pc16g04170

14. glycerol:NADP+ oxidoreductase, EC 1.1.1.2
   NADPH_C21H30N7O17P3 + D-glyceraldehyde_C3H6O3 → NADP(+)_C21H28N7O17P3 + glycerol_C3H8O3  (cytosol)
   Genes: ((Pc20g04010 or Pc16g00450) or Pc21g12260) or Pc18g00530

15. galactolipid galactosyltransferase, EC 2.4.1.241
   D-galactosyldiacylglycerol_C11H16O10R2 + UDP-D-galactose_C15H24N2O17P2 ⇌ digalactosyl-diacylglycerol_C17H26O15R2 + UDP_C9H14N2O12P2  (cytosol)

16. phosphatidate phosphatase, EC 3.1.3.4
   H2O_H2O + monoacylglycerol phosphates_C4H8O7PR → phosphate_H3O4P + monoglycerides_C4H7O4R  (cytosol)
   Genes: Pc20g15370

Subsystem: Glycerolipid metabolism